MNXR157649: Galactolipid galactosyltransferase(16:1(9Z)/16:1(9Z))

Reaction: 1,2-Diacyl-sn-glycerol(20:5(5Z,8Z,11Z,14Z,17Z)/16:4(6Z,9Z,12Z,15Z)) (MNXM1091567) + Digalactosyl-diacylglycerol(n-C16 1) (MNXM147087) = 1,2-Diacyl-3-O-galactosyl-sn-glycerol(20:5(5Z,8Z,11Z,14Z,17Z)/16:4(6Z,9Z,12Z,15Z)) (MNXM1093381) + 1,2-Diacyl-3-beta-D-galactosyl-sn-glycerol (n-C16 1) (MNXM146469)
Not balanced or not checked.
Compounds:
- 1,2-Diacyl-sn-glycerol(20:5(5Z,8Z,11Z,14Z,17Z)/16:4(6Z,9Z,12Z,15Z)) (MNXM1091567; biggM:12dgr205n3164n1)
- Digalactosyl-diacylglycerol(n-C16 1) (MNXM147087; biggM:dgdg161)
- 1,2-Diacyl-3-O-galactosyl-sn-glycerol(20:5(5Z,8Z,11Z,14Z,17Z)/16:4(6Z,9Z,12Z,15Z)) (MNXM1093381; biggM:mgdg205n3164n1)
- 1,2-Diacyl-3-beta-D-galactosyl-sn-glycerol (n-C16 1) (MNXM146469; biggM:mgdg161)

The same reaction in each source database:
- BiGG GGGT_HDE_HDE_17_h (Galactolipid galactosyltransferase(16:1(9Z)/16:1(9Z))): Digalactosyl-diacylglycerol(n-C16 1) + 1,2-Diacyl-sn-glycerol(20:5(5Z,8Z,11Z,14Z,17Z)/16:4(6Z,9Z,12Z,15Z)) = 1,2-Diacyl-3-beta-D-galactosyl-sn-glycerol (n-C16 1) + 1,2-Diacyl-3-O-galactosyl-sn-glycerol(20:5(5Z,8Z,11Z,14Z,17Z)/16:4(6Z,9Z,12Z,15Z))
